Dpy30 (MGI:MGI:1913560)
GO-CAM causal activity model. Organism: Mus musculus.

Other statements:
- Dpy30 (located in nucleus) [sequence orthology: PMID 17500065]
- Dpy30 (part of histone methyltransferase complex) [sequence orthology: PMID 17500065]